arizonamide A biosynthetic gene cluster (FunBGCs FBGC00705)

Organism: Penicillium arizonense CBS 141311
Core enzymes: NRPS, NRPS-like

Genes, in cluster order
- parG (PENARI_c033G11888; XP_022483527.1): 2OG-Fe(II)-dependent dioxygenase ParG
- parF (PENARI_c033G07768; XP_022483515.1): 2OG-Fe(II)-dependent dioxygenase ParF
- parH (PENARI_c033G10341; XP_022483473.1): nonribosomal peptide synthetase ParH
- parA (PENARI_c033G06649; XP_022483492.1): NRPS-like carboxylic acid reductase ParA
- parB (PENARI_c033G03499; XP_022483519.1): short-chain dehydrogenase/reductase ParB
- parJ (PENARI_c033G11848; XP_022483525.1): FAD-dependent monooxygenase ParJ
- parI (PENARI_c033G02157; XP_022483503.1): tyrosinase ParI
- parE (PENARI_c033G10453; XP_022483481.1): acetyltransferase ParE
- parD (PENARI_c033G12183; XP_022483478.1): methyltransferase ParD
- parC (PENARI_c033G04918; XP_022483491.1): cytochrome P450 monooxygenase ParC
- PENARI_c033G07641 (XP_022483516.1): cytochrome b561 PENARI_c033G07641
- PENARI_c033G00531 (XP_022483496.1): hypothetical protein PENARI_c033G00531
- parK (PENARI_c033G00805; XP_022483506.1): phenylalanine ammonia-lyase ParK

References: PMID 38499463, doi:10.1002/anie.202401324